Olfr805 (MGI:MGI:3030639)
GO-CAM causal activity model. Organism: Mus musculus.

Annotated activities:
- Or6c212 acts causally upstream of or within G protein-coupled receptor signaling pathway [sequence alignment: PMID 14611657]
- Or6c212 acts causally upstream of or within sensory perception of smell [sequence alignment: PMID 14611657]
- Or6c212 has olfactory receptor activity [sequence alignment: PMID 14611657]
Other statements:
- Or6c212 (located in membrane) [sequence alignment: PMID 14611657]